Reaction: hydrogencarbonate + ATP = carboxyphosphate + ADP
Mass and charge balanced.
Compounds:
- hydrogencarbonate (MNXM1094693; chebi:17544), CHO3, charge -1, SMILES [H]OC(=O)[O-]
- ATP (MNXM3; chebi:30616), C10H12N5O13P3, charge -4, SMILES NC1=NC=NC2=C1N=CN2[C@@H]1O[C@H](COP(=O)([O-])OP(=O)([O-])OP(=O)([O-])[O-])[C@@H](O)[C@H]1O
- carboxyphosphate (MNXM145844; chebi:86994), CHO6P, charge -2, SMILES [H]OP(=O)([O-])OC(=O)[O-]
- ADP (MNXM40333; chebi:456216), C10H12N5O10P2, charge -3, SMILES NC1=NC=NC2=C1N=CN2[C@@H]1O[C@H](COP(=O)([O-])OP(=O)([O-])[O-])[C@@H](O)[C@H]1O

The same reaction in each source database:
- KEGG: ATP + HCO3- <=> ADP + Carboxyphosphate
- MetaCyc: hydrogen carbonate + ATP => carboxyphosphate + ADP
- Rhea: hydrogencarbonate + ATP = carboxyphosphate + ADP
- ModelSEED: ATP + H2CO3 = ADP + carboxyphosphate

Names: ATP:HCO3- phosphotransferase; carbamoyl-phosphate synthase (glutamine-hydrolyzing)
EC numbers: 6.3.5.5 (carbamoyl-phosphate synthase (glutamine-hydrolyzing))
Source identifiers: KEGG R10948, MetaCyc RXN-16909, Rhea 46744, ModelSEED rxn46690
MetaNetX MNXR114256
